Organism: Homo sapiens
Source: HumanCyc 17.1

Steps:
1. H+ + uracil + NADPH => 5,6-dihydrouracil + NADP+ (EC 1.3.1.2)
   enzyme: Dihydropyrimidine dehydrogenase [NADP+], encoded by DPYD; located in cytoplasm; evidence: experimental, PMID 14705962
2. 5,6-dihydrouracil + H2O => H+ + 3-ureidopropionate (EC 3.5.2.2)
   enzyme: Dihydropyrimidinase-related protein 2, encoded by DPYSL2
   enzyme: Dihydropyrimidinase-related protein 5, encoded by DPYSL5
   enzyme: Dihydropyrimidinase-related protein 4, encoded by DPYSL4
   enzyme: Dihydropyrimidinase-related protein 1, encoded by CRMP1
   enzyme: Dihydropyrimidinase-related protein 3, encoded by DPYSL3
   enzyme: Dihydropyrimidinase, encoded by DPYS; evidence: experimental, PMID 9718352
3. H2O + H+ + 3-ureidopropionate => ammonia + β-alanine + CO2 (EC 3.5.1.6)
   enzyme: Beta-ureidopropionase, encoded by UPB1; evidence: experimental, PMID 11508704

Genes (8): DPYD, DPYSL2, DPYSL5, DPYSL4, CRMP1, DPYSL3, DPYS, UPB1

The pathway described above is: uracil degradation I (reductive)

Identifier: PWY-3982
Synonyms: β-alanine biosynthesis
Pathway class: β Alanine Biosynthesis; Uracil Degradation
Evidence: computational, experimental
References: PMID 13428756

Summary:
General Background Pyrimidines can be catabolized through two different pathways. This pathway and thymine degradation) in which pyrimidines are reduced to β-amino acids, CO2 and ammonia. About This Pathway The reductive pathway of uracil is essentially the same in bacteria and mammalian tissues [PMID 12981074, 13428755]. The product of the pathway, β-alanine, is a central component of (R)-pantothenate and γ-butyrobetaine biosynthesis, and in mammals also functions as a neurotransmitter [PMID 6117607] and as a precursor for the biosynthesis of carnosine and anserine [PMID 3108250]. it is generally thought that the pyrimidine degradation pathway is the main route for the synthesis of β-alanine in mammals [PMID 14705962]. The pathway proceeds in three sequential enzymatic steps. The first enzyme is dihydropyrimidine dehydrogenase (EC 1.3.1.2), which catalyzes the reversible reduction of both uracil and thymine to 5,6-dihydrouracil and 5,6-dihydrothymine, respectively. The second enzyme, dihydropyrimidinase (EC 3.5.2.2) performs reversible hydrolytic ring-opening of 5,6-dihydrouracil and 5,6-dihydrothymine to 3-ureidopropionate and 3-ureido-isobutyrate, respectively. Finally, β-ureidopropionase (EC 3.5.1.6) catalyzes the irreversible hydrolysis of 3-ureidopropionate and 3-ureido-isobutyrate to β-alanine and 3-amino-isobutyrate, respectively, in a reaction that produces ammonium and carbon dioxide. This pathway has special importance in humans, since it is responsible for the degradation of 5-fluorouracil, an important anticancer drug. Patients with defects in the enzymes of this pathway show adverse response to treatment with this drug, including death [PMID 993199].
